black widow spider venom
Mus musculus, Comparative Toxicogenomics Database, MeSH C038599

Interactions in context:
- Calcium affects the reaction [black widow spider venom binds to NRXN1 protein] (PMID 9430716)
- NRXN1 protein results in increased susceptibility to black widow spider venom (PMID 9430716)

Effects on cell and tissue processes:
- black widow spider venom results in decreased positive regulation of neuromuscular synaptic transmission, in Diaphragm, Neuromuscular Junction (PMID 24616210)
